# Frontorhiny
KEGG disease H00850
Also called: Median facial cleft syndrome; Frontonasal dysplasia 1
Category: Congenital malformation

Frontorhiny, also known as median facial cleft syndrome, is a recently characterized autosomal recessive frontonasal malformation with hypertelorism, abnormal nasal configuration, and cleft lip. This disorder is caused by disturbed developmental sequence between 4 and 8 weeks in which formation of the face takes place.

Genes:
ALX3 (ALX homeobox 3)

Parent group:
Frontonasal dysplasia

Classification:
Human diseases in ICD-11 classification > 20 Developmental anomalies > Multiple developmental anomalies or syndromes > LD25  Syndromes with face or limb anomalies as a major feature

Cross-references:
ICD-11: LD25.3
MeSH: C538065
OMIM: 136760

References:
Twigg SR et al. Frontorhiny, a distinctive presentation of frontonasal dysplasia caused by recessive mutations in the ALX3 homeobox gene. Am J Hum Genet 84:698-705 (2009) doi:10.1016/j.ajhg.2009.04.009
Pham NS et al. Clinical and genetic characterization of frontorhiny: report of 3 novel cases and discussion of the surgical management. Arch Facial Plast Surg 13:415-20 (2011) doi:10.1001/archfacial.2011.684
